Text mining of the figure suggests these Homo sapiens genes: NFKB1, TP53, NOTCH3

Caption: Signaling network involved in the DIOS-induced cell apoptosis in HepG2 cells. DIOS, diosmetin; NF, nuclear factor.
Paper: Diosmetin triggers cell apoptosis by activation of the p53/Bcl-2 pathway and inactivation of the Notch3/NF-κB pathway in HepG2 cells. Jie Qiao, et al. Oncol Lett. 2016 Dec;12(6):5122-5128. PMC5228289, Figure 5
Pathway figure: Signaling network involved in the DIOS-induced cell apoptosis in HepG2 cells
